Automatic matches of the figure's words to Homo sapiens gene names (unchecked): SMAD3, SMAD2, SMAD4, MSC
Automatic matches of the figure's words to Mus musculus gene names (unchecked): Smad3, Smad2, Smad4, Msc

Caption: Potential Therapeutic strategies for fibrosis. (A) Anti-fibrotic therapeutic strategies through inhibition of TGF-β pathway. (B) Therapeutic strategies through inhibition of RAS system. (C) Targeted anti-fibrotic therapeutic approach through biomaterial-based delivery. (D) Stem cell therapy with mesenchymal stromal cells for the treatment of fibrotic disease. (E) CAR T-cell therapy using engineered T cells for the treatment of fibrotic disease. (F) Gene therapy through mediating miRNA as a novel approach for anti-fibrosis treatment.
Paper: Intersection of stem cell biology and engineering towards next generation in vitro models of human fibrosis. Erika Yan Wang, et al. Front Bioeng Biotechnol. 2022;10:1005051. PMC9630603, F4
Pathway figure: Intersection of stem cell biology and engineering towards next generation in vitro models of human fibrosis
